Irf4: innate immunity interactions
Curated in InnateDB. Organism: Mus musculus.

- Irf4 physically associates with Aicda promoter (physical association). chromatin immunoprecipitation assay, B cell, PMID 22370718
- Irf4 physically associates with Bcl11b gene (physical association; Bcl11b DNA). electrophoretic mobility supershift assay, epithelial cell, embryonic kidney cell line, PMID 22983707
- Irf4 physically associates with Cd80 promoter (physical association; Cd80 DNA). chromatin immunoprecipitation assay, dendritic cell, bone marrow, PMID 21119111
- Irf4 physically associates with Cd86 promoter (physical association; Cd86 DNA). chromatin immunoprecipitation assay, dendritic cell, bone marrow, PMID 21119111
- Irf4 physically associates with Ciita promoter (physical association; Ciita DNA). chromatin immunoprecipitation assay, mast cell, bone marrow, PMID 21321116
- Irf4 physically associates with Ctla4 gene (physical association; Ctla4 DNA). chromatin immunoprecipitation array, T cell, spleen, PMID 22983707
- Irf4 physically associates with Def6 (physical association). anti bait coimmunoprecipitation, B cell, PMID 22370718
- Irf4 physically associates with Il12rb1 promoter (physical association; Il12rb1 DNA). chromatin immunoprecipitation array, T cell, spleen, PMID 22983707
- Irf4 physically associates with Il17a gene (physical association; Il17a DNA). chromatin immunoprecipitation array, T cell, spleen, PMID 22983707
- Irf4 physically associates with Il21 promoter (physical association; Il21 DNA). chromatin immunoprecipitation array, T cell, spleen, PMID 22983707
- Irf4 physically associates with Il23a gene (physical association; Il23a DNA). chromatin immunoprecipitation array, T cell, spleen, PMID 22983707
- Irf4 physically associates with Il23r promoter (physical association; Il23r DNA). chromatin immunoprecipitation array, T cell, spleen, PMID 22983707
- Irf4 physically associates with Itgax promoter (physical association; Itgax DNA). chromatin immunoprecipitation assay, bone marrow, PMID 23284905
- Irf4 physically associates with Prdm1 promoter (physical association). chromatin immunoprecipitation assay, B cell, PMID 22370718
- Irf4 physically associates with Smad2 (physical association). anti tag coimmunoprecipitation, epithelial cell, embryonic kidney cell line, PMID 23913959
- Irf4 physically associates with Smad3 (physical association). anti tag coimmunoprecipitation, epithelial cell, embryonic kidney cell line, PMID 23913959
- Irf4 physically associates with Swap70 (physical association). anti bait coimmunoprecipitation, B cell, PMID 22370718
- Irf4 physically associates with the Il9 promoter (physical association; Il9 DNA). chromatin immunoprecipitation assay, T-helper 9 cell, peripheral blood mononuclear cell, PMID 20674401
- Nfatc2 physically associates with Irf4 (physical association). coimmunoprecipitation, T-helper 1 cell, PMID 11956291
- Nfatc2 physically associates with Irf4 (physical association). coimmunoprecipitation, T-helper 2 cell, PMID 11956291
- Nfatc2 physically associates with Irf4 (physical association). coimmunoprecipitation, mature B cell, B-lymphoma cell line, PMID 11956291
- Stat3 physically associates with Irf4 gene (physical association). chromatin immunoprecipitation array, T-helper 17 cell, spleen, PMID 20493732